Thyroid hormones production and peripheral downstream signaling effects
Organism: Homo sapiens. WikiPathways WP4746.
Classified as: thyroid follicular cell; glial cell; disease pathway; congenital hypothyroidism; thyroid-stimulating hormone signaling pathway; neuron

Congenital hypothyroidism is a genetic hormonal disorder of the thyroid hormone. Due to dyshormonogenesis, the production of the thyroid hormones is impaired resulting in increased birth weight, reduced LDL breakdown, decreased lipolysis, impaired glucose metabolism and decreased body temperature. This pathway diagram shows an overview of thyroid hormones production in thyroid gland and their relevant downstream signaling. Genes affected by mutations leading to congenital hypothyroidism are colored red.

How the pathway is wired:
- SHH stimulates DIO3 (PMID 17720805)
- Hypoxia stimulates DIO3 (PMID 18259611)
- SHH inhibits DIO2 (PMID 17720805)
- [Inflammation] stimulates DIO2 (PMID 22353746)
- Cold or overfeeding stimulates vesicle
- vesicle stimulates Norepinephrine (PMID 26482876, 28448947)
- Norepinephrine leads to Norepinephrine
- Norepinephrine binds Beta-3 AR (ADRB3) (PMID 28448947)
- Beta-3 AR (ADRB3) stimulates Adenylate cyclase (ADCY3) (PMID 28448947)
- Adenylate cyclase (ADCY3) stimulates cAMP (PMID 15964803)
- cAMP binds PKA (PRKACA) (PMID 15964803)
- PKA (PRKACA) stimulates CREB (CREB3) [nucleus] (PMID 15964803)
- PKA (PRKACA) stimulates ASK1 (MAP4K5) (PMID 15964803)
- PKA (PRKACA) stimulates JMJD1B (KDM3B) [nucleus]
- PKA (PRKACA) stimulates PLIN (PLIN1) [vesicle] (PMID 24872083)
- PKA (PRKACA) stimulates NHSL (NHSL1) [vesicle] (PMID 24872083)
- CREB (CREB3) [nucleus] stimulates PRDM16:ZNF516:KDM1A complex (PMID 27693079)
- ASK1 (MAP4K5) stimulates MKK3 (MAPKAPK3) (PMID 15964803)
- MKK3 (MAPKAPK3) stimulates p38 (MAPK14) (PMID 15964803)
- p38 (MAPK14) stimulates PCG-1 (PPARGC1A) [nucleus] (PMID 21317437)
- p38 (MAPK14) stimulates ATF2 [nucleus] (PMID 21317437)
- PCG-1 (PPARGC1A) [nucleus] stimulates UCP1 [nucleus] (PMID 27693079)
- UCP1 [nucleus] leads to UCP1 [mitochondria] (PMID 25390014)
- UCP1 [mitochondria] leads to Heat production in brown AT [mitochondria] (PMID 25390014)
- UCP1 [mitochondria] leads to H⁺ [mitochondria]
- ATF2 [nucleus] stimulates PRDM16:ZNF516:KDM1A complex (PMID 27693079)
- ATF2 [nucleus] stimulates UCP1 [nucleus]
- ATF2 [nucleus] stimulates PCG-1 (PPARGC1A) [nucleus] (catalysed by SIRT6 [nucleus]; PMID 28723567)
- ATF2 [nucleus] stimulates FGF21 [nucleus] (PMID 21317437)
- FGF21 [nucleus] leads to FGF21 (PMID 27681418)
- FGF21 binds FGFR1:KLB complex (PMID 27681418)
- FGFR1:KLB complex stimulates FRS2 (PMID 27681418)
- FRS2 binds GRB2 (PMID 27681418)
- GRB2 stimulates RAS (HRAS) (PMID 27681418)
- RAS (HRAS) stimulates RPS6KA6 (PMID 27681418)
- RPS6KA6 inhibits TSC2:TSC1 complex (PMID 27681418)
- TSC2:TSC1 complex inhibits RHEB (PMID 27681418)
- RHEB stimulates RAPTOR (RPTOR):MLST8:mTOR complex (PMID 27681418)
- RAPTOR (RPTOR):MLST8:mTOR complex stimulates RPS6KB1 (PMID 27681418)
- RPS6KB1 stimulates S6 (RPS6) (PMID 27681418)
- S6 (RPS6) stimulates UCP1 [nucleus] (PMID 27681418)
- S6 (RPS6) stimulates FGF21 [nucleus] (PMID 27681418)
- JMJD1B (KDM3B) [nucleus] -- ACTL6B [nucleus] (PMID 27693079)
- PLIN (PLIN1) [vesicle] stimulates NHSL (NHSL1) [vesicle]
- ZNF516 [nucleus] stimulates UCP1 [nucleus] (PMID 27693079)
- TG [vesicle] stimulates DG [vesicle] + FFA (catalysed by ATGL (PNPLA2) [vesicle]; PMID 24872083)
- DG [vesicle] stimulates MG + FFA (catalysed by NHSL (NHSL1) [vesicle]; PMID 24872083)
- MG stimulates Glycerol + FFA (catalysed by MGLL; PMID 24872083)
- Glycerol binds AQP7 (PMID 24463099)
- AQP7 leads to To liver (PMID 24463099)
- PPARG:ACTL6B complex stimulates UCP1 [nucleus] (PMID 27693079)
- SECISBP2L:tRNAsec complex -> Production of DIO1, DIO2 and DIO3 (transcription/translation) (PMID 21511232)
- FFA stimulates UCP1 [mitochondria] (PMID 25390014)
- FFA binds [TCA cycle] [mitochondria] (PMID 25390014)
- [TCA cycle] [mitochondria] stimulates [Oxidative phosphorylation] [mitochondria] (PMID 25390014)
- [Oxidative phosphorylation] [mitochondria] leads to H⁺ [mitochondria] (PMID 25390014)
- H⁺ [mitochondria] binds UCP1 [mitochondria]
- ANP binds NP-R (NPR1) (PMID 24820868)
- NP-R (NPR1) stimulates cGMP (PMID 24820868)
- cGMP binds PKG (PRKG2) (PMID 24820868)
- PKG (PRKG2) stimulates PLIN (PLIN1) [vesicle] (PMID 24872083)
- PKG (PRKG2) stimulates NHSL (NHSL1) [vesicle] (PMID 24872083)
- PKG (PRKG2) stimulates p38 (MAPK14) (PMID 24820868)
- PRAS40 (AKT1S1) inhibits RAPTOR (RPTOR):MLST8:mTOR complex (PMID 27681418)
- BNP (NPPB) binds NP-R (NPR1) (PMID 24820868)
- Na⁺ binds SLC5A5
- SLC5A5 leads to Na⁺
- SLC5A5 leads to iodide (PMID 19196800)
- iodide binds SLC26A4 (PMID 19196800)
- SLC26A4 leads to iodide (PMID 19196800)
- iodide binds TG bound MIT and DIT (PMID 20167242)
- TG bound MIT and DIT binds TG bound MIT, DIT, T3 and T4 (PMID 20167242)
- TG bound MIT, DIT, T3 and T4 leads to TG bound MIT, DIT, T3 and T4 [vesicle] (PMID 20167242)
- TG bound MIT, DIT, T3 and T4 [vesicle] cleaves DIT (PMID 20167242)
- TG bound MIT, DIT, T3 and T4 [vesicle] cleaves T4 (PMID 20167242)
- TG bound MIT, DIT, T3 and T4 [vesicle] cleaves T3 (PMID 20167242)
- DIT cleaves iodide (catalysed by IYD; PMID 20167242)
- iodide leads to iodide
- T4 is converted to T3 (catalysed by DIO2, DIO1; PMID 27351946)
- T4 binds MCT8 (SLC16A2) (PMID 8222576)
- T3 binds MCT8 (SLC16A2) (PMID 8222576)
- MCT8 (SLC16A2) leads to Albumin bound T3
- MCT8 (SLC16A2) leads to Albumin bound T4
- Glutathione metabolism leads to NADPH (PMID 27449104)
- NADPH is converted to NADP+
- oxygen is converted to H2O2
- H2O2 binds TG bound MIT and DIT (catalysed by TPO; PMID 20167242)
- iodide binds SLC5A5 (PMID 19196800)
- SOS (SOS1) binds GRB2 (PMID 27681418)
- MIT cleaves iodide (catalysed by IYD; PMID 20167242)
- THRA1 binds RXR (RXRA):T3:THRB1 complex (PMID 17574003, 18329679)
- RXR (RXRA):T3:THRB1 complex stimulates Wnt (WNT4) [nucleus] (PMID 11533250)
- RXR (RXRA):T3:THRB1 complex stimulates NOTCH (NOTCH1) [nucleus] (PMID 25330987)
- Wnt (WNT4) [nucleus] leads to [Wnt signaling] [nucleus] (PMID 11533250)
- [Wnt signaling] [nucleus] leads to Cell proliferation [nucleus] (PMID 11533250)
- NOTCH (NOTCH1) [nucleus] leads to [NOTCH signaling] [nucleus] (PMID 25330987)
- [NOTCH signaling] [nucleus] leads to Cell differentiation [nucleus] (PMID 25330987)
- THRB1 stimulates PI3K (PIK3CA)
- THRB1 binds RXR (RXRA):T3:THRB1 complex
- PI3K (PIK3CA) stimulates PIP3 (PMID 18329679)
- PIP3 stimulates AKT (AKT3) (PMID 18329679)
- AKT (AKT3) inhibits GSK3B (PMID 18467435)
- AKT (AKT3) stimulates MDM2 (PMID 18329679)
- AKT (AKT3) inhibits TSC2 (PMID 12172553)
- AKT (AKT3) stimulates AS160 (TBC1D4) (PMID 15971998)
- AKT (AKT3) stimulates PFKFB2 (PMID 28235572)
- AKT (AKT3) inhibits BAD (PMID 9346240)
- AKT (AKT3) inhibits FOXO1 (PMID 21440011)
- AKT (AKT3) inhibits CASP9 (PMID 31076567)
- GSK3B inhibits B-Catenin (CTNNB1) (PMID 18467435)
- B-Catenin (CTNNB1) stimulates Wnt (WNT4) [nucleus] (PMID 11533250)
- MDM2 inhibits P53 (TP53) (PMID 18329679)
- P53 (TP53) leads to [Cell cycle arrest] (PMID 18329679)
- TSC2 inhibits RHEB (PMID 12172553)
- RHEB stimulates mTOR (PMID 12172553)
- mTOR leads to [Cell growth, proliferation and protein synthesis] (PMID 12172553)
- AS160 (TBC1D4) leads to [Glucose transport] (PMID 15971998)
- PFKFB2 leads to [Glucose metabolism] (PMID 28235572)
- BAD leads to [Cell survival] (PMID 9346240, 21440011)
- FOXO1 leads to [Cell survival] (PMID 9346240, 21440011)
- CASP9 leads to [Cell survival] (PMID 9346240, 21440011)
- TTR bound T4 leads to T4
- TTR bound T4 leads to T4 (PMID 29997323)
- T4 binds SLCO1C1 (PMID 17574010)
- SLCO1C1 leads to T4 (PMID 17574010)
- T4 is converted to T3 (catalysed by DIO2; PMID 17574010)
- T3 binds THR (THRA):RXR (RXRA):T3 complex (PMID 17574010)
- THR (THRA):RXR (RXRA):T3 complex stimulates Proliferative signalling
- T4 binds ITGB (ITGB3):ITGA (ITGAV) complex (PMID 20051527)
- ITGB (ITGB3):ITGA (ITGAV) complex stimulates Ras (HRAS) (PMID 18329679)
- ITGB (ITGB3):ITGA (ITGAV) complex stimulates PLC (PMID 18329679)
- Ras (HRAS) stimulates RAF1 (PMID 18329679)
- RAF1 stimulates MEK (MAP2K1) (PMID 18329679)
- MEK (MAP2K1) stimulates ERK (MAPK1) (PMID 18329679)
- ERK (MAPK1) binds RXR (RXRA):T3:THRB1 complex
- PLC stimulates IP3
- PLC stimulates DAG [endoplasmic reticulum] (PMID 18329679)
- IP3 stimulates IP3R (ITPR2) [endoplasmic reticulum] (PMID 18329679)
- IP3R (ITPR2) [endoplasmic reticulum] stimulates Ca²⁺ (PMID 18329679)
- Ca²⁺ stimulates PKC (PMID 18329679)
- PKC stimulates ERK (MAPK1) (PMID 18329679)
- DAG [endoplasmic reticulum] binds PKC (PMID 18329679)
- TTR bound T3 leads to T3 (PMID 17574010)
- TTR bound T3 leads to T3 (PMID 29997323)
- T3 binds MCT8 (SLC16A2) (PMID 17574010)
- MCT8 (SLC16A2) leads to T3 (PMID 17574010)
- T3 is converted to T2 (catalysed by DIO3; PMID 17574010)
- THR (THRA):RXR (RXRA):T3 complex stimulates Proliferative signalling (PMID 17574010)
- T3 binds MCT8 (SLC16A2)
- T3 binds MCT8 (SLC16A2) [vesicle]
- MCT8 (SLC16A2) inhibits MC4R (PMID 29997323)
- MCT8 (SLC16A2) stimulates AGRP:NPY complex (PMID 29997323)
- MCT8 (SLC16A2) inhibits Hypothalamic AMPK (PMID 20802499)
- MCT8 (SLC16A2) stimulates [mTOR]
- MC4R stimulates PVN [vesicle]
- PVN [vesicle] stimulates TRH (PMID 29997323)
- TRH stimulates Anterior pituitary [vesicle] (PMID 29997323)
- Anterior pituitary [vesicle] leads to TSH (TSHB) (PMID 21448409)
- TSH (TSHB) stimulates TSHR (PMID 21448409)
- TSHR stimulates AC (ADCY8) (PMID 20378719)
- TSHR stimulates PLC (PMID 20378719)
- AC (ADCY8) stimulates cAMP (PMID 20378719)
- cAMP binds PKA (PRKACA) (PMID 20378719)
- PKA (PRKACA) stimulates TTF1 [nucleus] (PMID 11149600)
- PKA (PRKACA) stimulates TTF2 [nucleus] (PMID 16428285)
- TTF1 [nucleus] leads to Growth Differentiation TH production [nucleus]
- Growth Differentiation TH production [nucleus] -> TG (transcription/translation) (PMID 16870170)
- TG binds TG bound MIT and DIT (PMID 20167242)
- TTF2 [nucleus] leads to Growth Differentiation TH production [nucleus]
- PLC stimulates DAG (PMID 20378719)
- PLC stimulates IP3 (PMID 17666482)
- DAG binds PKC (PMID 20378719)
- PKC stimulates PAX8 [nucleus] (PMID 28322461)
- PKC stimulates CREB (CREB3) [nucleus] (PMID 17452290)
- PKC stimulates DUOX2 (PMID 21683758)
- PAX8 [nucleus] leads to Growth Differentiation TH production [nucleus]
- CREB (CREB3) [nucleus] leads to Growth Differentiation TH production [nucleus]
- IP3 binds IP3R (ITPR2) [endoplasmic reticulum] (PMID 17666482)
- IP3R (ITPR2) [endoplasmic reticulum] stimulates Ca²⁺ (PMID 17666482)
- DUOX2 needs Ca²⁺ (PMID 21683758)
- AGRP:NPY complex inhibits MC4R (PMID 29997323)
- Hypothalamic AMPK inhibits Norepinephrine (PMID 20802499)
- [mTOR] inhibits POMC [vesicle] (PMID 29997323)
- POMC [vesicle] stimulates MC4R (PMID 29997323)
- MCT8 (SLC16A2) [vesicle] leads to T3 [vesicle]
- T3 [vesicle] inhibits Anterior pituitary [vesicle]
- T3 binds SLC16A10 (PMID 23045339)
- T3 binds ITGB (ITGB3):ITGA (ITGAV) complex (PMID 20051527)
- SLC16A10 leads to T3:THRA1 complex (PMID 23045339)
- SLC16A10 leads to T3:THRB1 complex (PMID 23045339)
- ITGB (ITGB3):ITGA (ITGAV) complex stimulates SRC (PMID 18329679)
- SRC stimulates PI3K (PIK3CA) (PMID 18329679)
- TBG bound T4 leads to T4 (PMID 29997323)
- T4 binds MCT8 (SLC16A2) (PMID 29997323)
- MCT8 (SLC16A2) leads to T4 (PMID 29997323)
- T4 is converted to T3 (catalysed by DIO2; PMID 27351946)
- T3 binds THR (THRA):RXR (RXRA):T3 complex
- THR (THRA):RXR (RXRA):T3 complex stimulates MAFA (PMID 26207953)
- MAFA stimulates B cell maturation (PMID 26207953)
- B cell maturation leads to Insulin secretion (PMID 26207953)
- Insulin secretion inhibits TSHR (PMID 26207953)
- TBG bound T3 leads to T3 (PMID 29997323)
- T3 binds MCT8 (SLC16A2) (PMID 29997323)
- MCT8 (SLC16A2) binds THR (THRA):RXR (RXRA):T3 complex (PMID 29997323)
- cAMP binds PKA (PRKACA) (PMID 22653837)
- PKA (PRKACA) stimulates MEK (MAP2K1) (PMID 22653837)

Members (95): POMC, PRKG2, TBC1D4, SLC26A4, PRDM16, ATF2, PAX8, NOTCH1, DIO1, FGF21, SLC16A2, ZNF516, GRB2, ADCY3, TSC2, RPS6KB1, ITGB3, CREB3, RHEB, MDM2, MAPKAPK3, NPPB, MAFA, FOXO1, GSK3B, RPS6, SHH, NPR1, PPARG, THRA, SLCO1C1, CTNNB1, MAP4K5, TSHR, UCP1, NHSL1, PKC, MAP2K1, BAD, TTF1, MAPK1, SECISBP2L, WNT4, HRAS, ANP, FRS2, AKT3, TG, AGRP, KDM3B, RAF1, PLIN1, AQP7, TSC1, MAPK14, MGLL, ITGAV, SLC16A10, ITPR2, DUOXA2, RPTOR, SIRT6, SRC, MLST8, TPO, SLC5A5, FGFR1, TSHB, KDM1A, PFKFB2, PNPLA2, IYD, AKT1S1, DUOX2, PRKACA, KLB, RXRA, MC4R, CASP9, ADCY8, MTOR, PPARGC1A, ADRB3, TTF2, TRH, ACTL6B, PIK3CA, TP53, THRB, SOS1, RPS6KA6, NPY, PLC, DIO2, DIO3

Compounds: iodide (CHEBI:16382), T3 (CHEBI:18258), MIT (CHEBI:25400), T4 (CHEBI:18332), DAG (CHEBI:18035), Norepinephrine (CHEBI:33569), TBG bound T4 (CHEBI:75602), NADP+ (CHEBI:18009), TG (CHEBI:17855), cAMP (CHEBI:17489), H⁺ (CHEBI:15378), IP3 (CHEBI:16595), FFA (CHEBI:35366), tRNAsec (CHEBI:29264), Na⁺ (CHEBI:29101), PIP3 (CHEBI:16618), H2O2 (CHEBI:16240), NADPH (CHEBI:16474), cGMP (CHEBI:16356), Albumin bound T4 (CHEBI:18332), TTR bound T4 (CHEBI:18332), Glycerol (CHEBI:17754), oxygen (CHEBI:25805), Hypothalamic AMPK (CHEBI:85053), Ca²⁺ (CHEBI:29108), TBG bound T3 (CHEBI:18258), Albumin bound T3 (CHEBI:18258), TTR bound T3 (CHEBI:18258), DG (CHEBI:18035), MG (CHEBI:17408), T2 (CHEBI:89575), DIT (CHEBI:23796)

Linked pathways: Cell cycle arrest; Cell survival; mTOR; Glucose transport; MAPK signalling; Cell growth, proliferation and protein synthesis; NOTCH signaling; TCA cycle; Wnt signaling; Inflammation; Oxidative phosphorylation; Glucose metabolism
Diagram labels: Legend; Nodes; Translocation; Nucleus; mim-inhibition; Gene product; Data node for a gene or its product; Hypothalamus; Preoptic area; AHN; mim-catalyzation; TRE; Data node for a metabolite; Metabolite; mim-conversion; mim-stimulation; mim-binding; Glial cell; Pathway; Data node for a pathway; Neuron; ARC; mim-cleavage; Sympathetic nervous system; Gs stimulation; phosphorylation; Lipid droplet; Lipolysis; Gq stimulation; FFA; Apical membrane; Spontaneous crosslinking; Basal membrane; Adipose tissue; Proteolytic cleavage; Endocytose; Thyroid follicular cell; Follicular lumen; Blood; Pancreas; Liver
References:
- Cvoro A et al. (2015) A thyroid hormone receptor/KLF9 axis in human hepatocytes and pluripotent stem cells. Stem Cells. PMID 25330987
- Calebiro D et al. (2010) Imaging of persistent cAMP signaling byinternalized G protein-coupled receptors. J Mol Endocrinol. PMID 20378719
- Kooijman S et al. (2015) Neuronal Control of Brown Fat Activity. Trends Endocrinol Metab. PMID 26482876
- Dumitrescu AM et al. (2011) Inherited defects of thyroid hormone metabolism. Ann Endocrinol (Paris). PMID 21511232
- Mao LM et al. . PMID 15
- Minard AY et al. (2016) mTORC1 Is a Major Regulatory Node in the FGF21 Signaling Network in Adipocytes. Cell Rep. PMID 27681418
- Huang H et al. (2017) Iodinated TG in Thyroid Follicular Lumen Regulates TTF-1 and PAX8 Expression via TSH/TSHR Signaling Pathway. J Cell Biochem. PMID 28322461
- Hondares E et al. (2011) Thermogenic activation induces FGF21 expression and release in brown adipose tissue. J Biol Chem. PMID 21317437
- Feliciello A et al. (2000) Thyroid transcription factor 1 phosphorylation is not required for protein kinase A-dependent transcription of the thyroglobulin promoter. Cell Growth Differ. PMID 11149600
- Miller LD et al. (2001) Silencing of Wnt signaling and activation of multiple metabolic pathways in response to thyroid hormone-stimulated cell proliferation. Mol Cell Biol. PMID 11533250
- Cheng SY et al. (2010) Molecular aspects of thyroid hormone actions. Endocr Rev. PMID 20051527
- Bizhanova A et al. (2009) Minireview: The sodium-iodide symporter NIS and pendrin in iodide homeostasis of the thyroid. Endocrinology. PMID 19196800
- Datta SR et al. (1997) Akt phosphorylation of BAD couples survival signals to the cell-intrinsic death machinery. Cell. PMID 9346240
- Schakman O et al. (2008) Role of Akt/GSK-3beta/beta-catenin transduction pathway in the muscle anti-atrophy action of insulin-like growth factor-I in glucocorticoid-treated rats. Endocrinology. PMID 18467435
- Song H et al. (2006) Bifurcation and singularity analysis of a molecular network for the induction of long-term memory. Biophys J. PMID 16428285
- Davis PJ et al. (2008) Promotion by thyroid hormone of cytoplasm-to-nucleus shuttling of thyroid hormone receptors. Steroids. PMID 18329679
- Schwartz CE et al. . PMID 17574010
- Lebeck J (2014) Metabolic impact of the glycerol channelsAQP7 and AQP9 in adipose tissue and liver. J Mol Endocrinol. PMID 24463099
- Rokita SE et al. (2010) Efficient use and recycling of the micronutrient iodide in mammals. Biochimie. PMID 20167242
- Chen J et al. (2019) A functional CRISPR/Cas9 screen identifies kinases that modulate FGFR inhibitor response in gastric cancer. Oncogenesis. PMID 31076567
- Aguayo-Mazzucato C et al. (2015) MAFA and T3 Drive Maturation of Both Fetal Human Islets and Insulin-Producing Cells Differentiated From hESC. J Clin Endocrinol Metab. PMID 26207953
- Mariotta L et al. (2012) T-type amino acid transporter TAT1 (Slc16a10) is essential for extracellular aromatic amino acid homeostasis control. J Physiol. PMID 23045339
- Rivolta CM et al. (2006) Molecular advances in thyroglobulin disorders. Clin Chim Acta. PMID 16870170
- Zois NE et al. (2014) Natriuretic peptides in cardiometabolic regulation and disease. Nat Rev Cardiol. PMID 24820868
- Robidoux J et al. (2005) Selective activation of mitogen-activated protein (MAP) kinase kinase 3 and p38alpha MAP kinase is essential for cyclic AMP-dependent UCP1 expression in adipocytes. Mol Cell Biol. PMID 15964803
- Houddane A et al. (2017) Role of Akt/PKB and PFKFB isoenzymes in the control of glycolysis, cell proliferation and protein synthesis in mitogen-stimulated thymocytes. Cell Signal. PMID 28235572
- Yao L et al. . PMID 28723567
- Villarroya F et al. (2017) Transcriptional regulation of the uncoupling protein-1 gene. Biochimie. PMID 27693079
- Spirli C et al. (2012) Cyclic AMP/PKA-dependent paradoxical activation of Raf/MEK/ERK signaling in polycystin-2 defective mice treatedwith sorafenib. Hepatology. PMID 22653837
- Mîinea CP et al. (2005) AS160, the Akt substrate regulating GLUT4 translocation, has a functional Rab GTPase-activating protein domain. Biochem J. PMID 15971998
- Gałecka E et al. (2016) Polymorphisms of iodothyronine deiodinases (DIO1, DIO3) genes are not associated with recurrent depressive disorder. Pharmacol Rep. PMID 27351946
- Oetting A et al. (2007) New insights into thyroid hormone action. Best Pract Res Clin Endocrinol Metab. PMID 17574003
- Kouidhi S et al. (2018) Integrating Thyroid Hormone Signaling in Hypothalamic Control of Metabolism: Crosstalk Between Nuclear Receptors. Int J Mol Sci. PMID 29997323
- Ahad F et al. . PMID 21448409
- Contreras C et al. (2017) Traveling from the hypothalamus to the adipose tissue: The thermogenic pathway. Redox Biol. PMID 28448947
- Mao LM et al. (2007) Protein kinase C-regulated cAMP response element-binding protein phosphorylation in cultured rat striatal neurons. Brain Res Bull. PMID 17452290
- Inoki K et al. (2002) TSC2 is phosphorylated and inhibited by Akt and suppresses mTOR signalling. Nat Cell Biol. PMID 12172553
- Song Y et al. (2007) Roles of hydrogen peroxide in thyroid physiology and disease. J Clin Endocrinol Metab. PMID 17666482
- Dentice M et al. (2007) Sonic hedgehog-induced type 3 deiodinase blocks thyroid hormone action enhancing proliferation of normal and malignant keratinocytes. Proc Natl Acad Sci U S A. PMID 17720805
- Bartalena L et al. (1993) Thyroid hormone transport proteins. Clin Lab Med. PMID 8222576
- Fernandez-Marcos PJ et al. (2016) NADPH: new oxygen for the ROS theory of aging. Oncotarget. PMID 27449104
- López M et al. (2010) Hypothalamic AMPK and fatty acid metabolism mediate thyroid regulation of energy balance. Nat Med. PMID 20802499
- Cheng AW et al. (2012) DIO2 modifies inflammatory responses in chondrocytes. Osteoarthritis Cartilage. PMID 22353746
- Fenzl A et al. (2014) Brown adipose tissue and thermogenesis. Horm Mol Biol Clin Investig. PMID 25390014
- Massart C et al. (2011) Cell biology of H2O2 generation in the thyroid: investigation of the control of dual oxidases (DUOX) activity in intact ex vivo thyroid tissue and cell lines. Mol Cell Endocrinol. PMID 21683758
- Simonides WS et al. (2008) Hypoxia-inducible factor induces local thyroid hormone inactivation during hypoxic-ischemic disease in rats. J Clin Invest. PMID 18259611
- Frühbeck G et al. (2014) Regulation of adipocyte lipolysis. Nutr Res Rev. PMID 24872083
- Zhang X et al. (2011) Akt, FoxO and regulation of apoptosis. Biochim Biophys Acta. PMID 21440011